MNXR205706: reaction in the MetaNetX namespace

Reaction: 2 beta-D-fructose = maltose + H2O
Mass and charge balanced.

The same reaction in each source database:
- VMH HMR_8582: Water + Maltose => 2 D-Fructose
